MAP2K2: pathway-derived functional interactions
Reactome functional interaction network. Organism: Homo sapiens.

MAP2K2 acts on [activation, catalysis, inhibition, same complex, same reaction, shared input] KSR1.
MAP2K2 acts on [activation, catalysis, inhibition, same complex, shared input] BRAF, RAF1, YWHAB.
MAP2K2 acts on [activation, shared input] CDK4.
MAP2K2 acts on [activation] PLA2G4A, STAT3.
MAP2K2 acts on [catalysis, inhibition, same complex, shared input] HRAS, KRAS, NRAS.
MAP2K2 acts on and is acted on by [activation, catalysis, same complex, same reaction, shared input] MAP2K1.
MAP2K2 acts on and is acted on by [activation, catalysis, same complex, shared input] MAPK1, MAPK3.
MAP2K2 acts on and is acted on by [catalysis, same complex, shared input] ARAF, MARK3.
MAP2K2 acts on and is inhibited (-) by [activation, inhibition] PRKCE, PRKCQ.
MAP2K2 is acted on by [activation, same complex, shared input] SFN, YWHAE, YWHAG, YWHAH, YWHAQ, YWHAZ.
MAP2K2 is acted on by [activation, same reaction] IL2, IL2RA, IL2RB, IL2RG, JAK1, JAK3, LCK.
MAP2K2 is acted on by [activation] DCC, GAB2, GRB2, IL6, IL6R, IL6ST, JAK2, MAP3K1, NTN1, PIK3CA, PIK3R1, PPP2CA, PPP2R1A, PPP2R2B, PTPN11, RAC1, SHC1, SOS1.
MAP2K2 is acted on by [expression control] BRCA1, ETS1.
MAP2K2 is functionally linked, without direction, to [same complex, same reaction] CCL11, EDN1.
MAP2K2 is functionally linked, without direction, to [same complex, shared input] AGK, AKAP9, CCL4, F2, FAM131B, FLJ00404, IL17RD, KIAA1549, LAMTOR2, LAMTOR3, PAPSS1, RAP1A, SND1, TRIM24, WDR83.
MAP2K2 is inhibited by (-) [inhibition] PEBP1.